Cation Channel Sperm-associated Auxiliary Subunit, TMEM249, (TMEM249) Family (TC 8.A.214)
============================================================

Transporter Classification Database family. Class 8: Accessory Factors Involved in Transport; subclass 8.A: Auxiliary transport proteins. 5 transport systems.

8.A.214.1.1  CATSPERtheta (TMEM249) of 235 aas with two TMSs at residues 70 and 100. This subunit seems to be involved in CATSPER assembly (Huang et al. 2023). See family description for details.
  Example: CATSPERtheta (TMEM2409 of Homo sapiens
  Protein: CATSPERQ (Q2WGJ8) - Cation channel sperm-associated auxiliary subunit theta - Homo sapiens (Human) - 2 TMS - Cell projection / Multi-pass membrane protein

8.A.214.1.2  Uncharacterized protein of 233 aas and 2 or 3 TMSs, one (small peak of hydrophobicity) at the N-terminus, and two larger peaks, likely to be TMSs, at residues 70 and 100.
  Example: UP of Entophlyctis helioformis
  Protein: KAI8919594.1 - hypothetical protein BC831DRAFT_481121 - Entophlyctis helioformis - 3 TMS

8.A.214.1.3  Transmembrane protein 249-like protein of 309 aas and 2 TMSs, TMEM249.
  Example: TMEM249 of Folsomia candida
  Protein: XP_035709626.1 - transmembrane protein 249-like - Folsomia candida - 2 TMS

8.A.214.1.4  Uncharacterized protein of 180 aas and 2 or 3 TMSs, two at residues 70 and 90, and one at the C-terminus of the protein.
  Example: UP of Holothuria leucospilota
  Protein: KAJ8024643.1 - hypothetical protein HOLleu_34600 - Holothuria leucospilota - 3 TMS

8.A.214.1.5  Uncharacterized protein of 186 aas and possibly 3 TMSs, at residues 35 and 70 as well as C-terminal.
  Example: UP of Dendronephthya gigantea
  Protein: XP_028399918.1 - uncharacterized protein LOC114523251 - Dendronephthya gigantea - 3 TMS